References for The Cytoadherence-linked Asexual Protein 3.2 of Plasmodium falciparum (Clag3) Family (TC 1.A.91)

Desai, S.A. (2024). Novel Ion Channel Genes in Malaria Parasites. Genes (Basel) 15:.
Gupta, A., P. Balabaskaran-Nina, W. Nguitragool, G.S. Saggu, M.A. Schureck, and S.A. Desai. (2018). CLAG3 Self-Associates in Malaria Parasites and Quantitatively Determines Nutrient Uptake Channels at the Host Membrane. MBio 9:.
Meier, A., H. Erler, and E. Beitz. (2018). Targeting Channels and Transporters in Protozoan Parasite Infections. Front Chem 6: 88.
Pain, M., A.W. Fuller, K. Basore, A.D. Pillai, T. Solomon, A.A. Bokhari, and S.A. Desai. (2016). Synergistic Malaria Parasite Killing by Two Types of Plasmodial Surface Anion Channel Inhibitors. PLoS One 11: e0149214.
Schureck, M.A., J.E. Darling, A. Merk, J. Shao, G. Daggupati, P. Srinivasan, P.D.B. Olinares, M.P. Rout, B.T. Chait, K. Wollenberg, S. Subramaniam, and S.A. Desai. (2021). Malaria parasites use a soluble RhopH complex for erythrocyte invasion and an integral form for nutrient uptake. Elife 10:.
Shao, J., G. Arora, J. Manzella-Lapeira, J.A. Brzostowski, and S.A. Desai. (2022). Kinetic Tracking of Plasmodium falciparum Antigens on Infected Erythrocytes with a Novel Reporter of Protein Insertion and Surface Exposure. mBio e0040422. [Epub: Ahead of Print]
Sharma P., Rayavara K., Ito D., Basore K. and Desai SA. (2015). A CLAG3 mutation in an amphipathic transmembrane domain alters malaria parasite nutrient channels and confers leupeptin resistance. Infect Immun. 83(6):2566-74.
Staines, H.M., C.M. Moore, K. Slavic, and S. Krishna. (2017). Transmembrane solute transport in the apicomplexan parasite Plasmodium. Emerg Top Life Sci 1: 553-561.
Wunderlich, J. (2022). Updated List of Transport Proteins in. Front Cell Infect Microbiol 12: 926541.